Ligand: alectinib
Type: synthetic organic, approved drug

Targets:
- ALK receptor tyrosine kinase [ALK] (inhibitor, inhibition; pIC50 8.7; human; PMID 22225917)
- MET proto-oncogene, receptor tyrosine kinase [MET] (inhibitor, inhibition; pIC50 5.3; human; PMID 22225917)